Pathway figure: Integrin A7 signaling in glioblastoma cells
Paper: Integrin α7: a major driver and therapeutic target for glioblastoma malignancy. Andreia M. Nunes, et al. Stem Cell Investig. 2017;4:97. PMC5763033, F1

Caption: Integrin α7 signaling in glioblastoma cells. Model of integrin α7 signaling pathway associated with glioblastoma stem cell proliferation and invasion. Glioblastoma stem cells express higher levels of integrin α7 as well as phosphorylated Akt, FAK, and Src compared to differentiating glioblastoma cells, resulting in militant tumorigenic properties.
